MNXR131873: reaction in the MetaNetX namespace

Reaction: acetyl-CoA (MNXM1104266) + Peptidyl-L-lysyl-peptide (MNXM741260) = Peptidyl-(acetyl-L-lysyl)-peptide (MNXM168846) + CoA (MNXM727276)
Not balanced or not checked.
Compounds:
- acetyl-CoA (MNXM1104266; chebi:57288), C23H34N7O17P3S, charge -4, SMILES CC(=O)SCCNC(=O)CCNC(=O)[C@H](O)C(C)(C)COP(=O)([O-])OP(=O)([O-])OC[C@H]1O[C@@H](N2C=NC3=C2N=CN=C3N)[C@H](O)[C@@H]1OP(=O)([O-])[O-]
- Peptidyl-L-lysyl-peptide (MNXM741260; sabiorkM:6687), C16H24N7O7*5, charge 0, SMILES [*]C(N)C(=O)NC([*])C(=O)NC(CCCCN)C(=O)NC([*])C(=O)NC([*])C(=O)NC([*])C(=O)O
- Peptidyl-(acetyl-L-lysyl)-peptide (MNXM168846; sabiorkM:28588)
- CoA (MNXM727276; chebi:57287), C21H32N7O16P3S, charge -4, SMILES CC(C)(COP(=O)([O-])OP(=O)([O-])OC[C@H]1O[C@@H](N2C=NC3=C2N=CN=C3N)[C@H](O)[C@@H]1OP(=O)([O-])[O-])[C@@H](O)C(=O)NCCC(=O)NCCS
EC numbers: 2.3.1

The same reaction in each source database:
- SABIO-RK 13241: Acetyl-CoA + Peptidyl-L-lysyl-peptide = Coenzyme A + Peptidyl-(acetyl-L-lysyl)-peptide
